Protein: PROX1 (prospero homeobox 1)
Species: Homo sapiens
Database: PhosphoSitePlus regulatory sites
Protein type: DNA-binding; Nuclear receptor co-regulator; Transcription factor
UniProt: Q92786

Modified sites with a known effect (3):
- S79 phosphorylation: KLLKRANsYEDAMMP | function: protein degradation; molecular association, regulation; ubiquitination | process: carcinogenesis, inhibited; cell growth, inhibited; transcription, induced; signaling pathway regulation | protein binding: DDB1 (induced) | note: regulates mTOR signaling | PMID 36433955
- K353 sumoylation: KHLAETLkQELNTAM | function: molecular association, regulation; intracellular localization | process: transcription, induced | protein binding: HDAC3 (disrupted) | note: Sumoylation  downregulates the corepressor activity of Prox1 and reduces its recruitment of HDAC3. | PMID 18948102
- K556 sumoylation: GLSLSLIkSECGDLQ | function: molecular association, regulation; intracellular localization | process: cell growth, induced; transcription, induced | protein binding: HDAC3 (disrupted) | other binding: DNA (induced) | note: induces lymphangiogenesis; Sumoylation  downregulates the corepressor activity of Prox1 and reduces its recruitment of HDAC3. | PMID 18948102; 19706680
